Simplified flavonoid biosynthetic pathway showing enzymatic steps specific to the biosynthesis of nutraceutical stilbenes (RS), flavonols (FLS), proanthocyanidins (and lignin [, ], HCT) (LAR and ANR), and anthocyanins (UFGT)
Trans-acting small interfering RNA4: key to nutraceutical synthesis in 1 grape development?. Christopher D. Rock. Trends Plant Sci. ;18(11):10.1016/j.tplants.2013.07.006. PMC3818397, F4

Simplified flavonoid biosynthetic pathway showing enzymatic steps specific to the biosynthesis of nutraceutical stilbenes (RS), flavonols (FLS), proanthocyanidins (and lignin [, ], HCT) (LAR and ANR), and anthocyanins (UFGT). Arabidopsis, grape, and peach MYBs subject to miR828 [, ], miR858 [, –], or TAS4 regulation and inferred (from ) to regulate known [, , ] or predicted polyphenolic pathways are shown. eTM: predicted endogenous miR858 Target Mimics []. See for description of miR858 results. Figure modified from Cohen et al [].

Candidate Homo sapiens genes, from OCR of the figure and alias matching: GSTA3, GSTM1, GSTO2, GSTM3, GSTM2, GSTA2, GSTA5, GSTA1, LYST, GSTT2B, GSTA4, RPS13, GSTP1, GSTM4, GSTT2, PTPRF, GSTK1, GSTZ1, GSTO1, GSTM5
